7,8-dihydroneopterin triphosphate biosynthesis in Rickettsia massiliae (strain Mtu5)

Class: Cofactor biosynthesis

Sub-pathway: 7,8-dihydroneopterin triphosphate from GTP
Step 1 of 1: GTP cyclohydrolase 1, gene folE (RMA_0545), UniProt A8F1F2, EC 3.5.4.16
  GTP + H2O = 7,8-dihydroneopterin 3'-triphosphate + formate + H(+) [RHEA:17473]
  Evidence for the pathway: by sequence model
